EC 2.5.1.29: geranylgeranyl diphosphate synthase

Reaction catalysed:
- isopentenyl diphosphate + (2E,6E)-farnesyl diphosphate = (2E,6E,10E)-geranylgeranyl diphosphate + diphosphate
Other names: farnesyltransferase; farnesyltranstransferase; geranylgeranyl-diphosphate synthase; geranylgeranyl-PP synthetase; geranylgeranyl pyrophosphate synthase; geranylgeranyl pyrophosphate synthetase
Comments:
- Some forms of this enzyme will also use geranyl diphosphate and dimethylallyl diphosphate as donors; it will not use larger prenyl diphosphates as efficient donors.
Class: Transferases (EC 2.-.-.-) > Transferring alkyl or aryl groups, other than methyl groups (EC 2.5.-.-) > Transferring alkyl or aryl groups, other than methyl groups (EC 2.5.1.-)
Rhea reactions: isopentenyl diphosphate + (2E,6E)-farnesyl diphosphate = (2E,6E,10E)-geranylgeranyl diphosphate + diphosphate (RHEA:17653)
Cofactors recorded on its proteins: Mg(2+) (102)
Pathways recorded on its proteins:
- Isoprenoid biosynthesis; geranylgeranyl diphosphate biosynthesis; geranylgeranyl diphosphate from farnesyl diphosphate and isopentenyl diphosphate (46)
- Isoprenoid biosynthesis; farnesyl diphosphate biosynthesis; farnesyl diphosphate from geranyl diphosphate and isopentenyl diphosphate (37)
- Secondary metabolite biosynthesis; terpenoid biosynthesis (35)
- Isoprenoid biosynthesis; geranyl diphosphate biosynthesis; geranyl diphosphate from dimethylallyl diphosphate and isopentenyl diphosphate (35)
- Mycotoxin biosynthesis (10)
- Secondary metabolite biosynthesis (4)
- Plant hormone biosynthesis; gibberellin biosynthesis (1)
- Antibiotic biosynthesis (1)

Swiss-Prot proteins (104 in 80 organisms):
- African swine fever virus (isolate Pig/Kenya/KEN-50/1950) (ASFV): Ken-086 (P0C9E2)
- African swine fever virus (isolate Tick/Malawi/Lil 20-1/1983) (ASFV): Mal-082 (Q8V9T7)
- African swine fever virus (isolate Tick/South Africa/Pretoriuskop Pr4/1996) (ASFV): Pret-086 (P0C9E0)
- African swine fever virus (isolate Warthog/Namibia/Wart80/1980) (ASFV): War-084 (P0C9E1)
- African swine fever virus (strain Badajoz 1971 Vero-adapted) (Ba71V) (ASFV): Ba71V-074 (Q65164)
- Alternaria brassicicola (Dark leaf spot agent): bsc8 (C9K2Q3)
- Apiospora sacchari (Arthrinium sacchari): dpasD (P9WEX3)
- Arabidopsis thaliana (Mouse-ear cress): GGPPS1 (P34802), GGPPS2 (O04046), GGPP3 (Q9LUD9), GGPP4 (Q9SLG2), GGPP6 (O22043), At2g18620 (Q9ZU77), At3g14510 (Q9LRR0), GGPPS9 (Q9LUE1), At3g20160 (Q9LJY2), At3g29430 (Q9LIA0), At3g32040 (Q9LHR4), SPS1 (Q8S948)
- Aspergillus brasiliensis (strain CBS 101740 / IMI 381727 / IBT 21946): AbVS (A0A1L9UKS1)
- Aspergillus calidoustus: AcldOS (A0A0U5G0B1)
- Aspergillus clavatus (strain ATCC 1007 / CBS 513.65 / DSM 816 / NCTC 3887 / NRRL 1 / QM 1276 / 107): oblA (A1C8C3)
- Aspergillus fischeri (strain ATCC 1020 / DSM 3700 / CBS 544.65 / FGSC A1164 / JCM 1740 / NRRL 181 / WB 181) (Neosartorya fischeri): NfSS (A1DN30)
- Aspergillus flavipes: tndC (A0A8K1AY78)
- Aspergillus flavus: atmG (Q672V6)
- Aspergillus fumigatus (strain ATCC MYA-4609 / CBS 101355 / FGSC A1100 / Af293) (Neosartorya fumigata): spyE (Q4WBI4)
- Aspergillus nidulans (strain FGSC A4 / ATCC 38163 / CBS 112.46 / NRRL 194 / M139) (Emericella nidulans): AN1592 (A0A1U8QLG8)
- Aspergillus ustus: AuAS (P9WEP0)
- Aspergillus versicolor: cle6 (A0A3S5XFG0)
- Bos taurus (Bovine): GGPS1 (P56966)
- Capsicum annuum (Capsicum pepper): GGPS1 (P80042)
- Catharanthus roseus (Madagascar periwinkle) (Vinca rosea): GGPS1 (Q42698)
- Cereibacter sphaeroides (strain ATCC 17023 / DSM 158 / JCM 6121 / CCUG 31486 / LMG 2827 / NBRC 12203 / NCIMB 8253 / ATH 2.4.1.) (Rhodobacter sphaeroides): crtE (P54976)
- Claviceps paspali (Rye ergot fungus): idtG (J7FIX8)
- Clitopilus passeckerianus (Pleurotus passeckerianus): GGPS (A0A2L0VXR5)
- Clitopilus pseudopiperitus (Rhodocybe pseudopiperita): ple4 (A0A6S6QJ62)
- Cochliobolus heterostrophus (strain C5 / ATCC 48332 / race O) (Southern corn leaf blight fungus) (Bipolaris maydis): oblA (M2V8C1), tpcA (M2U578)
- Colletotrichum gloeosporioides (Anthracnose fungus) (Glomerella cingulata): CgDS (P9WEV7)
- Colletotrichum higginsianum (strain IMI 349063) (Crucifer anthracnose fungus): dpchD (H1VQB1)
- Colletotrichum orbiculare (strain 104-T / ATCC 96160 / CBS 514.97 / LARS 414 / MAFF 240422) (Cucumber anthracnose fungus) (Colletotrichum lagenarium): btcA (N4V6D4)
- Cyanophora paradoxa: crtE (P48368)
- Diaporthe amygdali (Fusicoccum amygdali): amyG (W6JPP9), PaFS (A2PZA5), GGS-A (B2DBE8), GGS-D (B2DBE9), PaPS (P9WEV6)
- Dictyostelium discoideum (Social amoeba): ggps1 (Q54BK1)
- Emericella variicolor (Aspergillus stellatus): EvAS (A0A169T193), EvVS (A0A0P0ZD79), oblA (A0A1V1FVQ6), EvQS (A0A1Y1C7Q5)
- Epichloe festucae (strain Fl1): ltmG (Q56RZ3)
- Epichloe festucae var. lolii (Neotyphodium lolii) (Acremonium lolii): ltmG (Q56RZ7)
- Eremothecium gossypii (strain ATCC 10895 / CBS 109.51 / FGSC 9923 / NRRL Y-1056) (Yeast) (Ashbya gossypii): BTS1 (Q758K0)
- Fusarium fujikuroi (Bakanae and foot rot disease fungus) (Gibberella fujikuroi): GGS (Q92236)
- Fusarium proliferatum (strain ET1) (Orchid endophyte fungus): FUP1 (A0A1L7VFX3)
- Geoglobus acetivorans: GACE_1337 (A0A0A7GEY4)
- Gibberella fujikuroi (strain CBS 195.34 / IMI 58289 / NRRL A-6831) (Bakanae and foot rot disease fungus) (Fusarium fujikuroi): GGS2 (S0E627)
- Gibberella zeae (strain ATCC MYA-4620 / CBS 123657 / FGSC 9075 / NRRL 31084 / PH-1) (Wheat head blight fungus) (Fusarium graminearum): dpfgD (I1RL14)
- Hericium erinaceus (Lion's mane mushroom) (Hydnum erinaceus): eriE (A0A1V0QSA8)
- Hevea brasiliensis (Para rubber tree) (Siphonia brasiliensis): GGPS (Q94ID7)
- Homo sapiens (Human): GGPS1 (O95749)
- Hypoxylon pulicicidum: ggs1 (A0A2I6PJ05)
- Macrophomina phaseolina (strain MS6) (Charcoal rot fungus): dpmpD (P9WEW8)
- Melampsora larici-populina (strain 98AG31 / pathotype 3-4-7) (Poplar leaf rust fungus): GGDPS (A0A858E7G0)
- Melampsora lini (Rust fungus) (Xyloma lini): GGDPS (A0A858E6N7)
- Metarhizium anisopliae (Entomophthora anisopliae): dpmaD (P9WEX9)
- Metarhizium robertsii (strain ARSEF 23 / ATCC MYA-3075) (Metarhizium anisopliae (strain ARSEF 23)): subD (E9F5E9)
- Methanosarcina mazei (strain ATCC BAA-159 / DSM 3647 / Goe1 / Go1 / JCM 11833 / OCM 88) (Methanosarcina frisia): MM_1767 (Q8PW34)
- Mucor circinelloides f. lusitanicus (Mucor racemosus var. lusitanicus): carG (Q9P885)
- Mus musculus (Mouse): Ggps1 (Q9WTN0)
- Mycobacterium tuberculosis (strain ATCC 25618 / H37Rv): idsB (O50410), grcC1 (O06428)
- Neocamarosporium betae (Beet black rot fungus) (Pleospora betae): btcA (A0A2Z6FZ31), GGS (Q6F5E6)
- Neurospora crassa (strain ATCC 24698 / 74-OR23-1A / CBS 708.71 / DSM 1257 / FGSC 987): al-3 (P24322)
- Pantoea ananas (Erwinia uredovora): crtE (P21684)
- Penicillium brasilianum: PbSS (A0A2Z6AQX7)
- Penicillium canescens: olcC (P9WEQ2)
- Penicillium chrysogenum (Penicillium notatum): PcCS (A0A348DU52)
- Penicillium crustosum (Blue mold fungus): penG (A0A0E3D8P4)
- Penicillium janthinellum (Penicillium vitale): janG (A0A0E3D8M9)
- Penicillium ochrochloron: ptmG (A0A140JWS2)
- Penicillium paxilli: paxG (Q9C446)
- Penicillium roqueforti (strain FM164): PrDS (W6QAE7)
- Penicillium rubens (strain ATCC 28089 / DSM 1075 / NRRL 1951 / Wisconsin 54-1255) (Penicillium chrysogenum): PchDS (B6HFX8)
- Penicillium shearii (Eupenicillium shearii): esdpD (A0A8D5M3Y5)
- Picosynechococcus sp. (strain ATCC 27264 / PCC 7002 / PR-6) (Agmenellum quadruplicatum): crtE (B1XJV9)
- Pseudescherichia vulneris (Escherichia vulneris): crtE (P22873)
- Rattus norvegicus (Rat): Ggps1 (Q6F596)
- Rhodobacter capsulatus (strain ATCC BAA-309 / NBRC 16581 / SB1003): crtE (P17060)
- Saccharolobus solfataricus (strain ATCC 35092 / DSM 1617 / JCM 11322 / P2) (Sulfolobus solfataricus): gds (P95999)
- Saccharomyces cerevisiae (strain ATCC 204508 / S288c) (Baker's yeast): BTS1 (Q12051)
- Schizosaccharomyces pombe (strain 972 / ATCC 24843) (Fission yeast): spo9 (O59703)
- Sinapis alba (White mustard) (Brassica hirta): GGPS1 (Q43133)
- Sordaria araneosa (Pleurage araneosa): sdnC (A0A1B4XBK0)
- Sulfolobus acidocaldarius (strain ATCC 33909 / DSM 639 / JCM 8929 / NBRC 15157 / NCIMB 11770): gds (P39464)
- Talaromyces verruculosus (Penicillium verruculosum): PvCPS (A0A348FUE1), PvPS (A0A2Z6AQX6)
- Virgaria nigra (Botrytis nigra): P9WEF2
- Zymoseptoria tritici (strain CBS 115943 / IPO323) (Speckled leaf blotch fungus) (Septoria tritici): GGS2 (F9WWF1), GGS3 (F9XLC1), GGS1 (F9WZD2)
